Cholesterol, LDL
Cavia porcellus, Comparative Toxicogenomics Database, MeSH D008078

Cholesterol, LDL binds to protein:
- LDLR (PMID 6322751)

Interactions in context:
- Tetrachlorodibenzodioxin inhibits the reaction [Cholesterol, LDL binds to LDLR protein] (PMID 6322751)
